Pathway figure: Gut–liver axis and metabolites flux toward the liver
Paper: Regulatory T Cell Metabolism in the Hepatic Microenvironment. Rebecca Ellen Wawman, et al. Front Immunol. 2017;8:1889. PMC5766647, F2

Caption: Gut–liver axis and metabolites flux toward the liver. Intrahepatic T cell (including Treg cells) lineage fitness, function, survival, and proliferation are influenced by signals from the antigen presenting dendritic cells (DCs) and cytokines. The T cell receptor (TCR) binding to the foreign antigen–MHC II complex and co-stimulation provided by CD80 and CD86 binding to the T cells CD28/CTLA-4 induces T cell activation or inhibition of its function. Cytokines secreted by the DCs determine the differentiation pathway of the activated CD4 T cell to different Th1/Th2/Th17 lineages or Treg-cell survival with contact-dependent mechanism with DCs CD80/86. IL-2 is secreted in the liver by activated T effector cells, and this is required for Treg-cell survival and suppressive function. Dietary SCFAs (acetate, propionic acid, and butyrate) and MCFAs arrive to the liver via the portal vein, but LCFAs are absorbed via intestinal lymphatics and drain back into the systemic circulation via the thoracic duct. The amino acids, Glu and Arg, and glucose are also absorbed via the portal venous system towards the liver. There is always a certain degree of gut leakiness and bacterial product such as lipopolysaccharide reaches to the liver, and they rapidly undergo phagocytosis by hepatic sinusoidal Kupffer cells, which function as a sinusoidal firewall of the liver (). The liver is enriched with fat-soluble vitamins such as vitamins A and D. DCs express immunosuppressive enzyme indoleamine 2,3-dioxygenase (IDO), which transform Trp into kynurenine, which is then metabolized into other catabolites through the action of enzymes within the kynurenine pathway (, , ). Trp-derived catabolites can mediate the tolerogenic effects of IDO by inducing apoptosis of activated but not resting T cells (). Folic acid binds to folic acid receptor (FR4) on the Treg cell and Niacin (vitamin B3) interacts with GPCR109 on DCs. Glu, glutamine; Trp, tryptophan; Arg, arginine; SCFA, short-chain fatty acid; MCFA, median chain fatty acid; LCFA, long-chain fatty acid.
